A biochemical reaction

Equation:
Maleylpyruvate <=> 3-Fumarylpyruvate

Compounds:
- Maleylpyruvate (C02167, C7H6O6)
- 3-Fumarylpyruvate (C02514, C7H6O6)

Substrate-product pairs:
- Maleylpyruvate / 3-Fumarylpyruvate (RC00867)

Pathways:
- Tyrosine metabolism (map00350)
- Metabolic pathways (map01100)
- Microbial metabolism in diverse environments (map01120)

Name of this reaction: 3-maleylpyruvate cis-trans-isomerase
KEGG reaction R03868

Enzymes:
- maleylacetoacetate isomerase (EC 5.2.1.2)
- maleylpyruvate isomerase (EC 5.2.1.4)

Orthologs:
- maleylpyruvate isomerase (nagL, K01801)
- maleylpyruvate isomerase (K16163)

Cross-references:
- RHEA: 17396
